Organism: Homo sapiens
Source: CORUM
Cell line: KB cells
Purification: affinity chromatography technology; coimmunoprecipitation
Reference: PMID 11078522

Subunits (10):
- SMARCC2 (SWI/SNF related BAF chromatin remodeling complex subunit C2): SWI/SNF complex subunit SMARCC2
- SMARCD1 (SWI/SNF related BAF chromatin remodeling complex subunit D1): SWI/SNF-related matrix-associated actin-dependent regulator of chromatin subfamily D member 1
- ARID2 (AT-rich interaction domain 2): AT-rich interactive domain-containing protein 2
- SMARCA4 (SWI/SNF related BAF chromatin remodeling complex subunit ATPase 4): Transcription activator BRG1
- SMARCB1 (SWI/SNF related BAF chromatin remodeling complex subunit B1): SWI/SNF-related matrix-associated actin-dependent regulator of chromatin subfamily B member 1
- SMARCE1 (SWI/SNF related BAF chromatin remodeling complex subunit E1): SWI/SNF-related matrix-associated actin-dependent regulator of chromatin subfamily E member 1
- PBRM1 (polybromo 1): Protein polybromo-1
- ACTL6A (actin like 6A): Actin-like protein 6A
- SMARCC1 (SWI/SNF related BAF chromatin remodeling complex subunit C1): SWI/SNF complex subunit SMARCC1
- ACTB (actin beta): Actin, cytoplasmic 1

Complex: PBAF complex (Polybromo- and BAF containing complex)
Since the authors did not specify Actin as well as Actin-like protein 6, we used isoform ACTB and isoform ACTL6A, respectively. At the time of annotation, the additional member BAF240 of the protein complex was not found in the UniProt database.
Synonyms: SWI/SNF complex B
Functions: DNA binding; nucleus; chromatin remodeling; regulation of DNA-templated transcription
